Possible Homo sapiens genes, matched automatically to the figure's text: CAPRIN2, SMAD3, SMAD2, SMAD4

Caption: A working model of TGF-β-activated lncRNA-MUF-driven glioma invasion. LncRNA-MUF is activated through the canonical TGF-β pathway, and it in turn regulates the phosphorylation of Smad2/3. It sequesters miR-34a from its binding target, Snail1, resulting in enhanced Snail1 expression and glioma invasion through the lncRNA-MUF/miR-34a/Snail1 signaling axis.
Paper: Transforming Growth Factor-Beta-Regulated LncRNA-MUF Promotes Invasion by Modulating the miR-34a Snail1 Axis in Glioblastoma Multiforme. Bakhya Shree, et al. Front Oncol. 2021;11:788755. PMC8865078, F7
Pathway figure: Transforming Growth Factor-Beta-Regulated LncRNA-MUF Promotes Invasion by Modulating the miR-34a Snail1 Axis in Glioblastoma Multiforme
